Published model mus_musculus: Glycerolipid metabolism
Organism: an organism that the file does not name
21 reactions.
The model file names no subsystems; reactions are grouped by the subsystem or pathway that their identifiers have in BiGG, VMH, KEGG or MetaCyc, so a group may be only a fragment of its pathway.

- ATP_mt + Glycerol_mt → ADP_mt + sn-Glycerol 3-phosphate_mt in the mitochondria. ATP:glycerol 3-phosphotransferase, no gene assigned.
- ATP + Glycerone → ADP + Glycerone phosphate in the cytosol. ATP:glycerone phosphotransferase, no gene assigned.
- H2O_mt [cytosol] + NAD+_mt [mitochondria] + D-Glyceraldehyde_mt [mitochondria] ⇌ NADH_mt [cytosol] + H+_mt [cytosol] + D-Glycerate_mt [mitochondria]. D-Glyceraldehyde:NAD+ oxidoreductase, no gene assigned.
- ATP_mt + 1-Acylglycerol_mt → ADP_mt + 1-Acyl-sn-glycerol 3-phosphate_mt in the mitochondria. ATP:acylglycerol 3-phosphotransferase, no gene assigned.
- UDP-glucose + 3-D-Glucosyl-1,2-diacylglycerol → UDP + Diglucosyl-diacylglycerol in the cytosol. Diglucosyl diacylglycerol synthase, no gene assigned.
- H2O + Digalactosyl-diacylglycerol → Galactose + 1,2-Diacyl-3-beta-D-galactosyl-sn-glycerol in the cytosol. Digalactosyl-diacylglycerol galactohydrolase, no gene assigned.
- H2O + sn-Glycerol 3-phosphate → Glycerol in the cytosol. Glycerol-3-phosphate phosphohydrolase, no gene assigned.
- ATP + Glycerol → ADP + sn-Glycerol 3-phosphate in the cytosol. ATP:glycerol 3-phosphotransferase, no gene assigned.
- Acyl-CoA + sn-Glycerol 3-phosphate → 1-Acyl-sn-glycerol 3-phosphate in the cytosol. acyl-CoA:sn-glycerol-3-phosphate 1-O-acyltransferase, no gene assigned.
- Acyl-CoA + 1-Acyl-sn-glycerol 3-phosphate → Phosphatidate in the cytosol. 1-acylglycerol-3-phosphate O-acyltransferase, no gene assigned.
- H2O + Phosphatidate → 1,2-Diacyl-sn-glycerol in the cytosol. 1,2-Diacyl-sn-glycerol 3-phosphate phosphohydrolase, no gene assigned.
- ATP + 1,2-Diacyl-sn-glycerol → ADP + Phosphatidate in the cytosol. ATP:1,2-diacylglycerol 3-phosphotransferase, no gene assigned.
- Acyl-CoA + 1,2-Diacyl-sn-glycerol → Triacylglycerol in the cytosol. rxn06145, no gene assigned.
- Triacylglycerol → Glycerol + Fatty acid in the cytosol. Glycerol acylhydrolase, no gene assigned.
- Glycerol → NADH + H+ + D-Glyceraldehyde in the cytosol. Glycerol:NAD+ oxidoreductase, no gene assigned.
- NADPH + H+ + D-Glyceraldehyde → Glycerol in the cytosol. Glycerol:NADP+ oxidoreductase, no gene assigned.
- H2O + D-Glyceraldehyde ⇌ NADH + H+ + D-Glycerate in the cytosol. D-Glyceraldehyde:NAD+ oxidoreductase, no gene assigned.
- H2O + Triacylglycerol → Fatty acid + 1,2-Diacyl-sn-glycerol in the cytosol. Triacylglycerol acylhydrolase, no gene assigned.
- H2O + 1,2-Diacyl-sn-glycerol → Fatty acid + 1-Acylglycerol in the cytosol. 1,2-Diacyl-sn-glycerol acylhydrolase, no gene assigned.
- H2O + 1-Acylglycerol → Glycerol + Fatty acid in the cytosol. Glycerol-ester acylhydrolase, no gene assigned.
- ATP + 1-Acylglycerol → ADP + 1-Acyl-sn-glycerol 3-phosphate in the cytosol. ATP:acylglycerol 3-phosphotransferase, no gene assigned.